A biosynthetic gene cluster
Organism: Streptomyces  fd1-xmd (NCBI taxon 1812480)
Biosynthetic class: NRPS; saccharide (glycosyltransferase B1K54_32555 (evidence: Knock-out construct [doi:10.1002/anie.201412190]))
Locus: CP019798.1, positions 7292027-7318433. Evidence linking the locus to the compound: Heterologous expression [doi:10.1007/s00253-018-8748-4]
Annotation: completeness complete, quality questionable, entry pending.

Gene with locus tag B1K54_32530 overlaps the first gene of the cluster by 10 bps

Genes, in cluster order
- B1K54_32535 (AQT76985.1): hypothetical protein. predicted role: biosynthetic, additional; domains Abhydrolase_6
- B1K54_32540 (AQT76986.1): hypothetical protein. predicted role: biosynthetic, additional; domains APH
- B1K54_32545 (AQT76987.1): nourseothricin peptide synthetase. predicted role: biosynthetic, additional; domain order AMP-binding
- B1K54_32550 (AQT75714.1): hypothetical protein
- B1K54_32555 (AQT75715.1): hypothetical protein. predicted role: biosynthetic, additional; domains Glycos_transf_2
- B1K54_32560 (AQT76988.1): hypothetical protein. predicted role: biosynthetic, additional; domains Dala_Dala_lig_C
- B1K54_32565 (AQT76989.1): hypothetical protein. predicted role: biosynthetic, additional; domains PIG-L
- B1K54_32570 (AQT75716.1): hypothetical protein. predicted role: biosynthetic, additional; domain order NAD_binding_4
- B1K54_32575 (AQT75717.1): hypothetical protein
- B1K54_32580 (AQT75718.1): arginine beta-hydroxylase, Fe(II)/alpha-ketoglutarate-dependent. predicted role: biosynthetic, additional; domains TauD
- B1K54_32585 (AQT76990.1): hypothetical protein. predicted role: biosynthetic; domain order AMP-binding - PCP
- B1K54_32590 (AQT75719.1): capreomycidine synthase. predicted role: biosynthetic, additional; domain order Aminotran_1_2
- B1K54_32595 (AQT75720.1): lysine 2,3-aminomutase
- B1K54_32600: hypothetical protein
- B1K54_32605 (AQT76991.1): hypothetical protein. predicted role: biosynthetic, additional; domains Carbam_trans_N
- B1K54_32610 (AQT75721.1): hypothetical protein. predicted role: biosynthetic, additional; domain order PP-binding - Epimerization
- B1K54_32615 (AQT75722.1): hypothetical protein. predicted role: biosynthetic, additional; domain order AMP-binding
- B1K54_32620 (AQT75723.1): hypothetical protein. predicted role: transport
- B1K54_32625 (AQT75724.1): multidrug ABC transporter ATP-binding protein. predicted role: transport

References: doi:10.1007/s00253-018-8748-4, doi:10.1002/anie.201412190

This cluster makes streptothricin F (MIBiG BGC0003164).

Compounds
- streptothricin F: class Arginine-derived, Monosaccharide; moieties β-Lysine, streptolidine, D-gulosamine; SMILES NCCC[C@H](N)CC(=O)N[C@@H]1[C@H](O)[C@@H](OC(N)=O)[C@@H](CO)O[C@H]1\N=C1\N[C@H]2[C@H](N1)C(=O)NC[C@H]2O; structure evidence: Mass spectrometry [doi:10.1007/s00253-018-8748-4]; database ids pubchem:197034